Relations of Homo sapiens PCDHGB3 in Comparative Toxicogenomics Database, through Pathway Commons
Gene-to-gene relations here were derived automatically, often by joining two papers through a shared chemical. They need not mean that one gene acts on the other.

PCDHGB3 is affected by 4,4'-sulfonyldiphenol [PMID 27685785]; CGP 52608 [PMID 28238834]; N(alpha)-methyl-L-tryptophan [PMID 31054353]; S-(1,2-dichlorovinyl)-L-cysteine [PMID 35811015]; aflatoxin B1 [PMID 27153756]; bisphenol A [PMID 27685785]; doxorubicin [PMID 29803840]; valproic acid [PMID 29154799].
PCDHGB3 is in a complex with RORA.